MNXR119206: reaction in the MetaNetX namespace

Reaction: 4-[(2Z)-2-(methylimino)ethyl]phenol + H2O = methylamine + (4-hydroxyphenyl)acetaldehyde
Mass and charge balanced.

The same reaction in each source database:
- MetaCyc RXN-15194: 4-[(2Z)-2-(methylimino)ethyl]phenol + H2O => (4-hydroxyphenyl)acetaldehyde + methylamine
- ModelSEED rxn43180: H2O + 4-[(2Z)-2-(methylimino)ethyl]phenol = Methanamine + 4-Hydroxyphenylacetaldehyde
